Automatic matches of the figure's words to Homo sapiens gene names (unchecked): MTOR, PTEN, GSK3B

Caption: Pten deletion or inhibition promotes naïve pluripotency of mouse ESCs by activating Akt and further suppressing Gsk3β. In addition, the Pten/Akt/mTOR signaling pathway is also involved in regulating ESC maintenance.
Paper: Pten-mediated Gsk3β modulates the naïve pluripotency maintenance in embryonic stem cells. Wuming Wang, et al. Cell Death Dis. 2020 Feb;11(2):107. PMC7007436, F7
Pathway figure: Pten-mediated Gsk3B modulates the naïve pluripotency maintenance in embryonic stem cells
